Slc37a2 (MGI:MGI:1929693)
GO-CAM causal activity model. Organism: Mus musculus.

Annotated activities:
- Slc37a2 has glycerol-3-phosphate transmembrane transporter activity [PMID 11112347]
- Slc37a2 acts causally upstream of or within glycerol-3-phosphate transmembrane transport [PMID 11112347]
- Slc37a2 acts causally upstream of or within glycerol-3-phosphate metabolic process [PMID 11112347]
- Slc37a2 acts causally upstream of or within glycerol-3-phosphate shuttle [PMID 11112347]